superpathway of purine nucleotide salvage (MetaCyc pathway)

18 reactions in ModelSEED biochemistry, ordered through shared intermediates.

1. ATP + AMP <=> 2 ADP
  ATP:AMP phosphotransferase, rxn00097; EC 2.7.4.3; dG'0 -0.4 +/- 0.3 kcal/mol (openTECR)
2. ATP + Adenosine <=> ADP + AMP + H+
  ATP:adenosine 5'-phosphotransferase, rxn00134; EC 2.7.1.20, 2.7.1.74; dG'0 -3.8 +/- 1.5 kcal/mol (dGPredictor)
3. PPi + AMP <=> PRPP + Adenine
  AMP:diphosphate phospho-D-ribosyltransferase, rxn00139; EC 2.4.2.7, 2.4.2.8; dG'0 3.4 +/- 0.7 kcal/mol (openTECR)
4. PPi + IMP <=> PRPP + HYXN
  IMP:diphosphate phospho-D-ribosyltransferase, rxn00836; EC 2.4.2.8; dG'0 7.4 +/- 0.3 kcal/mol (openTECR)
5. PPi + GMP <=> PRPP + Guanine
  GMP:diphosphate 5-phospho-alpha-D-ribosyltransferase, rxn00915; EC 2.4.2.22, 2.4.2.7, 2.4.2.8; dG'0 7.1 +/- 0.0 kcal/mol (openTECR)
6. Phosphate + Guanosine <=> Guanine + Ribose 1-phosphate
  guanosine:phosphate alpha-D-ribosyltransferase, rxn01548; EC 2.4.2.1, 2.4.2.15; dG'0 2.7 +/- 0.3 kcal/mol (openTECR)
7. Phosphate + Adenosine <=> Adenine + Ribose 1-phosphate
  Adenosine:phosphate alpha-D-ribosyltransferase, rxn01138; EC 2.4.2.1; dG'0 1.7 +/- 0.9 kcal/mol (openTECR)
8. Phosphate + Inosine <=> HYXN + Ribose 1-phosphate
  inosine:phosphate alpha-D-ribosyltransferase, rxn01358; EC 2.4.2.1, 2.4.2.15; dG'0 2.3 +/- 0.3 kcal/mol (openTECR)
9. ATP + GDP <=> ADP + GTP
  ATP:GDP phosphotransferase, rxn00237; EC 2.7.4.6; dG'0 -0.0 +/- 0.0 kcal/mol (openTECR)
10. GTP + L-Aspartate + IMP <=> Phosphate + GDP + 2 H+ + Adenylosuccinate
  IMP:L-aspartate ligase (GDP-forming), rxn00838; EC 6.3.4.4; dG'0 -0.7 +/- 0.0 kcal/mol (openTECR)
11. Adenylosuccinate <=> AMP + Fumarate
  N6-(1,2-dicarboxyethyl)AMP AMP-lyase (fumarate-forming), rxn00800; EC 4.3.2.2; dG'0 3.0 +/- 0.2 kcal/mol (openTECR)
12. H2O + NAD + IMP <=> NADH + H+ + XMP
  IMP:NAD+ oxidoreductase, rxn00834; EC 1.1.1.205
13. H2O + ATP + L-Glutamine + XMP => PPi + AMP + L-Glutamate + 2 H+ + GMP
  Xanthosine-5'-phosphate:L-glutamine amido-ligase (AMP-forming), rxn00917; EC 6.3.5.2
14. ATP + GMP <=> ADP + GDP
  ATP:GMP phosphotransferase, rxn00239; EC 2.7.4.8; dG'0 -0.6 +/- 0.7 kcal/mol (openTECR)
15. H2O + H+ + Adenosine => NH3 + Inosine
  Adenosine aminohydrolase, rxn01137; EC 3.5.4.4; dG'0 -3.5 +/- 0.6 kcal/mol (openTECR)
16. ADP => ATP + dADP
  unnamed reaction, rxn45359
17. ATP + dADP <=> ADP + dATP
  ATP:dADP phosphotransferase, rxn00839; EC 2.7.4.6; dG'0 1.5 +/- 0.5 kcal/mol (eQuilibrator)
18. H2O + dADP + Ox-Thioredoxin <=> ADP + Red-Thioredoxin
  ADPREDUCT-RXN.c, rxn19077; EC 1.17.4.1

Classes: Purine Nucleotide Salvage; Purine Nucleotide Biosynthesis; Nucleoside and Nucleotide Biosynthesis

Contains: adenine and adenosine salvage I; adenine and adenosine salvage III; adenine and adenosine salvage VI; adenosine deoxyribonucleotides de novo biosynthesis; adenosine ribonucleotides de novo biosynthesis; guanine and guanosine salvage; guanosine ribonucleotides de novo biosynthesis; superpathway of adenosine nucleotides de novo biosynthesis I